Glycolysis in Brucella suis (strain ATCC 23445 / NCTC 10510)

Class: Carbohydrate degradation

Sub-pathway: D-glyceraldehyde 3-phosphate and glycerone phosphate from D-glucose
Step 2 of 4: Glucose-6-phosphate isomerase, gene pgi (BSUIS_A0310), UniProt B0CJR3, EC 5.3.1.9
  alpha-D-glucose 6-phosphate = beta-D-fructose 6-phosphate [RHEA:11816]
  Location: Cytoplasm
  Evidence for the pathway: by sequence model

Sub-pathway: pyruvate from D-glyceraldehyde 3-phosphate
Step 3 of 5: 2,3-bisphosphoglycerate-dependent phosphoglycerate mutase, gene gpmA (BSUIS_B1047), UniProt A9WW62, EC 5.4.2.11
  (2R)-2-phosphoglycerate = (2R)-3-phosphoglycerate [RHEA:15901]
  Function: Catalyzes the interconversion of 2-phosphoglycerate and 3-phosphoglycerate.
  Evidence for the pathway: by sequence model
Step 4 of 5: Enolase, gene eno (BSUIS_A1181), UniProt B0CGT2, EC 4.2.1.11
  (2R)-2-phosphoglycerate = phosphoenolpyruvate + H2O [RHEA:10164]
  Cofactors: Mg(2+)
  Location: Cytoplasm. Secreted. Cell surface
  Function: Catalyzes the reversible conversion of 2-phosphoglycerate (2-PG) into phosphoenolpyruvate (PEP). It is essential for the degradation of carbohydrates via glycolysis.
  Evidence for the pathway: by sequence model
